Exercise can increase small heat shock proteins (sHSP) and pre- and post-synaptic proteins in the hippocampus
Exercise can increase small heat shock proteins (sHSP) and pre- and post-synaptic proteins in the hippocampus. Shuxin Hu, et al. Brain Res. 2009 Jan 16;1249:191-201. PMC3307371, Fig. 8

Molecular factors and pathways that are boxed with red letters and red arrows show our observed effects that we speculate are an early response to exercise modulating synaptic proteins; Letters in blue show our observed effects that are down-regulated; Letters in black are generally accepted pathways for synaptic plasticity; and letters in red show exercise-dependent upregulation. It is unclear whether the sHSP pathway precedes the induction of pERK, pAkt or BDNF. The circled “X” indicates the unknown factor triggering the heat shock cascade (eg. glucocorticoid receptor or temperature change or oxidative free radical). Even rats that ran minimum distances, still showed induction sHSP and synaptic proteins (not shown). Pre-synaptic proteins SNAP25 and synaptophysin were increased as well as the post-synaptic proteins PSD-95 and NR2b, but the localization of the sHSP is not known. The schematic diagram of the molecular pathway is illustrated in the post-synaptic density. However, sHSP can be induced in the astrocytes after hyperthermia and play a critical role in synaptogenesis. L-VGCC; L-Voltage-gated channels

Automatic matches of the figure's words to Homo sapiens gene names (unchecked): BDNF, GSK3B, GSK3A, HSF1
